cucurbitacin IIa
Homo sapiens, Comparative Toxicogenomics Database, MeSH C557526

Cucurbitacin IIa results in increased expression of protein:
- CCNB1, STAT3 (PMID 31265865)

Cucurbitacin IIa results in decreased phosphorylation of protein:
- MAPK1, MAPK3 (PMID 31265865)

Cucurbitacin IIa affects the expression of protein:
- BIRC5 (PMID 31265865)

Cucurbitacin IIa results in increased phosphorylation of protein:
- BRAF (PMID 31265865)

Interactions in context:
- cucurbitacin IIa results in decreased activity of and results in increased phosphorylation of EGFR protein (PMID 31265865)
- cucurbitacin IIa inhibits the reaction [Dimethyl Sulfoxide results in increased expression of MAP2K1 mRNA] (PMID 31265865)
- cucurbitacin IIa inhibits the reaction [Dimethyl Sulfoxide results in increased expression of MAP2K2 mRNA] (PMID 31265865)
- cucurbitacin IIa inhibits the reaction [Dimethyl Sulfoxide results in increased expression of MAPK3 mRNA] (PMID 31265865)
- [cucurbitacin IIa co-treated with Dimethyl Sulfoxide] results in increased expression of RAF1 mRNA (PMID 31265865)
- [cucurbitacin IIa co-treated with Dimethyl Sulfoxide] results in increased expression of STAT3 mRNA (PMID 31265865)

Effects on cell and tissue processes:
- cucurbitacin IIa results in increased apoptotic process, in A549 Cells (PMID 31265865)
- [cucurbitacin IIa results in increased negative regulation of mitotic cell cycle] which results in increased G2/M transition of mitotic cell cycle, in A549 Cells (PMID 31265865)
- cucurbitacin IIa results in increased negative regulation of mitotic cell cycle, in A549 Cells (PMID 31265865)
